Reaction: NAD(P) (MNXM137) + (S)-8-oxocitronellyl enol (MNXM747728) = NAD(P)H (MNXM162231) + (6E)-8-oxogeranial (MNXM1790)
Not balanced or not checked.

The same reaction in each source database:
- MetaCyc: (S)-8-oxocitronellyl enol + NAD(P)+ <= (6E)-8-oxogeranial + NAD(P)H + H+

Names: (S)-8-oxocitronellyl enol synthase
EC numbers: 1.3.1.122 ((S)-8-oxocitronellyl enol synthase)
Source identifiers: MetaCyc RXN-20745
MetaNetX MNXR165059
